glycerol-1-phosphatase
Rhea reaction RHEA:11476

Enzyme classification: EC 3.1.3.21, glycerol-1-phosphatase
Equation: glycerol 1-phosphate + H2O = glycerol + phosphate
Participants:
- glycerol 1-phosphate [glycerol 1-phosphate(2−)]: CHEBI:231935; formula C3H7O6P, charge -2; SMILES O=P([O-])([O-])OCC(O)CO
- H2O [water]: CHEBI:15377; formula H2O, charge 0; SMILES O
- glycerol: CHEBI:17754; formula C3H8O3, charge 0; SMILES OCC(O)CO
- phosphate [hydrogenphosphate]: CHEBI:43474; formula HO4P, charge -2; SMILES O=P([O-])([O-])O
Reaction SMILES (left to right): O=P([O-])([O-])OCC(O)CO.[H]O[H]>>OCC(O)CO.O=P([O-])([O-])O
Status: approved, chemically balanced.
Cross-references: EcoCyc GLYCEROL-1-PHOSPHATASE-RXN; MetaCyc GLYCEROL-1-PHOSPHATASE-RXN; KEGG R08658
Comment: Published in: Sussman, I., Avron, M. Characterization and partial purification of DL-glycerol-1-phosphatase from Dunaliella salina. Biochim. Biophys. Acta 661 (1981) 199-204. DOI:10.1016/0005-2744(81)90004-8
General form of 2 reaction(s):
- sn-glycerol 1-phosphate + H2O = glycerol + phosphate (RHEA:46084)
- sn-glycerol 3-phosphate + H2O = glycerol + phosphate (RHEA:66372)

Enzymes curated in Swiss-Prot (4 proteins, 3 organisms):
- Arabidopsis thaliana (Mouse-ear cress): SGPP, 2-deoxyglucose-6-phosphatase (Q9ZVJ5; physiological direction left-to-right; experimental; PMID:23179445)
- Mycobacterium tuberculosis (strain ATCC 25618 / H37Rv): Rv1692, D,L-glycerol 3-phosphate phosphatase (O33194; physiological direction left-to-right; experimental; PMID:23801751)
- Saccharomyces cerevisiae (strain ATCC 204508 / S288c) (Baker's yeast): GPP2, Glycerol-1-phosphate phosphohydrolase 2 (P40106; physiological direction left-to-right; experimental; PMID:8662716); GPP1, Glycerol-1-phosphate phosphohydrolase 1 (P41277; physiological direction left-to-right; experimental; PMID:8662716)

Literature: PMID:8662716, PMID:17113805, PMID:23801751
